Ligand: Pristanic acid
Organism: Homo sapiens

Receptors in cell-cell communication lists:
- RORC (Nuclear receptor ROR-gamma): listed by MEBOCOST; metabolite nuclear receptor